Malonyl-CoA biosynthesis in Paraburkholderia phytofirmans (strain DSM 17436 / LMG 22146 / PsJN) (Burkholderia phytofirmans)

Class: Lipid metabolism

Sub-pathway: malonyl-CoA from acetyl-CoA
Step 1 of 1: Acetyl-coenzyme A carboxylase carboxyl transferase subunit alpha, gene accA (Bphyt_2508), UniProt B2SXP7, EC 2.1.3.15
  N(6)-carboxybiotinyl-L-lysyl-[protein] + acetyl-CoA = N(6)-biotinyl-L-lysyl-[protein] + malonyl-CoA [RHEA:54728]
  Location: Cytoplasm
  Evidence for the pathway: by sequence model
